Organism: Pseudomonas aeruginosa PAO1
Source: PAMDB

Proteins
glycine betaine transmethylase (gbt, PA3082); sarcosine oxidase gamma subunit (soxG, PA5419); sarcosine oxidase alpha subunit (soxA, PA5418); sarcosine oxidase delta subunit (soxD, PA5417); sarcosine oxidase beta subunit (soxB, PA5416); serine hydroxymethyltransferase (glyA1, PA5415); Serine hydroxymethyltransferase (glyA, PA4602); serine hydroxymethyltransferase (glyA2, PA2444); L-serine dehydratase 2 (sdaB, PA5379); L-serine dehydratase 1 (sdaA, PA2443)

Metabolites
pyruvate; ammonium; 2-iminopropanoate; H+; 2-aminoprop-2-enoate; tetrahydrofolate; L-serine; 5,10-methylenetetrahydrofolate; oxygen; glycine; hydrogen+peroxide; H2O; sarcosine; formaldehyde; glycine+betaine; L-homocysteine; L-methionine; dimethylglycine

Pathway: glycine betaine degradation I (PWY-3661)